neolacto-series glycosphingolipids biosynthesis

Organisms with evidence: Homo sapiens
Source: MetaCyc
The source copy stores no step order; order and directions below are inferred from shared metabolites.

Reaction steps:
1. UDP-α-D-glucose + a sphingosine ceramide => a β-D-glucosyl-N-acylsphingosine + UDP + H+ (EC 2.4.1.80; CERAMIDE-GLUCOSYLTRANSFERASE-RXN)
   enzyme: ceramide glucosyltransferase [Homo sapiens], encoded by UGCG (Q16739); located in membrane, endoplasmic reticulum, cytoplasm, extracellular space
2. UDP-α-D-galactose + a β-D-glucosyl-N-acylsphingosine => a lactosylceramide + H+ + UDP (EC 2.4.1.274; RXN-12119)
   enzyme: glucosylceramide β-1,4-galactosyltransferase [Homo sapiens], encoded by B4GALT6 (Q9UBX8)
3. UDP-N-acetyl-α-D-glucosamine + a lactosylceramide => a lactotriaosylceramide + UDP + H+ (EC 2.4.1.206; 2.4.1.206-RXN)
   enzyme: lactosylceramide 1,3-N-acetyl-β-D-glucosaminyltransferase [Homo sapiens], encoded by B3GNT5 (Q9BYG0); located in membrane
4. UDP-α-D-galactose + a lactotriaosylceramide => a neolactotetraosylceramide + UDP + H+ (EC 2.4.1.275; RXN-12229)
   enzyme: lactotriaosylceramide β-1,4-galactosyltransferase [Homo sapiens], encoded by B4GALT3 (O60512), B4GALT1 (P15291); located in membrane, Golgi apparatus
   enzyme: lactotriaosylceramide β-1,4-galactosyltransferase [Homo sapiens], encoded by B4GALT4 (UNQ552/PRO1109)
5. UDP-N-acetyl-α-D-glucosamine + a neolactotetraosylceramide => a neolactopentaosylceramide + UDP + H+ (EC 2.4.1.149; 2.4.1.163-RXN)
   enzyme: neolactotetraosylceramide β-1,3-galactosyltransferase [Homo sapiens], encoded by B3GNT2 (Q9NY97); cofactors: Mn2+; located in membrane, Golgi apparatus
6. UDP-α-D-galactose + a neolactopentaosylceramide => a neolactohexaosylceramide + UDP + H+ (EC 2.4.1.275; RXN-18306)
   enzyme: neolactopentaosylceramide β-1,4-galactosyltransferase [Homo sapiens], encoded by B4GALT2 (O60909), B4GALT1 (P15291); located in membrane, Golgi apparatus
   enzyme: neolactopentaosylceramide β-1,4-galactosyltransferase [Homo sapiens], encoded by B4GALT4 (UNQ552/PRO1109)
7. UDP-N-acetyl-α-D-glucosamine + a neolactohexaosylceramide => a neolactoheptaosylceramide + UDP + H+ (EC 2.4.1.149; RXN-18307)
   enzyme: neolactohexaosylceramide β-1,3-galactosyltransferase [Homo sapiens], encoded by B3GNT2 (Q9NY97); cofactors: Mn2+; located in membrane, Golgi apparatus
8. UDP-α-D-galactose + a neolactoheptaosylceramide => a neolactooctaosylceramide + UDP + H+ (EC 2.4.1.275; RXN-18308)
   enzyme: neolactoheptaosylceramide β-1,4-galactosyltransferase [Homo sapiens], encoded by B4GALT1 (P15291); located in membrane, Golgi apparatus
9. CMP-N-acetyl-β-neuraminate + a neolactooctaosylceramide => a sialyl-(2,3)-neolactoheptaosylceramide + CMP + H+ (EC 2.4.3.6; RXN-18311)
   enzyme: neolactooctaosylceramide alpha-2,3-sialyltransferase [Homo sapiens], encoded by ST3GAL6 (Q9Y274); located in membrane, Golgi apparatus
10. CMP-N-acetyl-β-neuraminate + a neolactohexaosylceramide => a sialyl-(2,3)-neolactohexaosylceramide + CMP + H+ (EC 2.4.3.6; RXN-18312)
   enzyme: neolactohexaosylceramide alpha-2,3-sialyltransferase [Homo sapiens], encoded by ST3GAL6 (Q9Y274); located in membrane, Golgi apparatus
   follows step 6
11. CMP-N-acetyl-β-neuraminate + a neolactotetraosylceramide => a ganglioside LM1 + CMP + H+ (EC 2.4.3.6; 2.4.99.10-RXN)
   enzyme: neolactotetraosylceramide alpha-2,3-sialyltransferase [Homo sapiens], encoded by ST3GAL6 (Q9Y274), ST3GAL4 (Q11206); located in membrane, Golgi apparatus
   follows step 4
12. CMP-N-acetyl-β-neuraminate + a neolactotetraosylceramide => a ganglioside 6'-LM1 + CMP + H+ (EC 2.4.3.1; RXN-18313)
   enzyme: neolactosylceramide α-2,6-sialyltransferase [Homo sapiens], encoded by ST6GAL1 (P15907); located in membrane, Golgi apparatus
   follows step 4

Genes (11): UGCG, B4GALT6, B3GNT5, B4GALT3, B4GALT4, B4GALT1, B3GNT2, B4GALT2, ST3GAL6, ST3GAL4, ST6GAL1

Identifier: PWY-7841
Synonyms: neolactoglycosphingolipids biosynthesis
Pathway class: Sphingolipid Biosynthesis
Part of: superpathway of glycosphingolipids biosynthesis
Expected taxonomic range: Metazoa
